# GLI2 mutation
KEGG variant 2736v1, Homo sapiens
Type: 
Gene: GLI2  GLI family zinc finger 2

[Variations]
- mutations; OmimVar: 165230

[Networks]
- HH signaling (nt06501)

[Diseases]
- Holoprosencephaly (H00267)

[References]
- Sasai N et al. Hedgehog Signal and Genetic Disorders. Front Genet 10:1103 (2019) PMID:31781166
